RNF8: pathway-derived functional interactions
Reactome functional interaction network. Organism: Homo sapiens.

RNF8 acts on [activation, same complex, shared input] DCLRE1C.
RNF8 acts on [activation] SMC1A, SMC3, TRIM28.
RNF8 acts on [catalysis, shared input] RPS27A, SUMO1, SUMO2, UBA52, UBB, UBC, UBE2I.
RNF8 acts on and is acted on by [activation, catalysis, same complex, shared input] CHEK2.
RNF8 is acted on by [activation, same complex, shared input] UBE2N.
RNF8 is acted on by [catalysis] PPP5C, RNF4.
RNF8 is functionally linked, without direction, to [same complex, shared input] ABRAXAS1, ATM, BABAM1, BABAM2, BARD1, BRCA1, BRCC3, H2AX, H3-4, H4C1, HERC2, KAT5, KDM4A, KDM4B, MDC1, MRE11, NBN, NSD2, PAXIP1, PIAS4, RAD50, RIF1, RNF168, TP53BP1, UBE2V2, UIMC1.
RNF8 is functionally linked, without direction, to [shared input] CTBP1, RBBP8, XRCC5, XRCC6.